Reaction: sulfite,hydrogen sulfide:quinone oxidoreductase
KEGG reaction R11488

Equation:
Sulfite + Hydrogen sulfide + Quinone <=> Thiosulfate + Hydroquinone

Compounds:
  Sulfite (C00094, H2SO3)
  Hydrogen sulfide (C00283, H2S)
  Thiosulfate (C00320, HS2O3)
  Quinone (C15602)
  Hydroquinone (C15603)

Substrate-product pairs:
  Sulfite / Thiosulfate (RC02813)

Enzymes:
  thiosulfate reductase (quinone) (EC 1.8.5.5)
